Igkc (MGI:MGI:96495)
GO-CAM causal activity model. Organism: Mus musculus.

Annotated activities:
- Igkc acts causally upstream of or within B cell differentiation [PMID 8080841]